snx10a (ZFIN:ZDB-GENE-050809-44)
GO-CAM causal activity model. Organism: Danio rerio.

Annotated activities:
- snx10a acts causally upstream of or within heart looping [PMID 21844891]
- snx10a acts causally upstream of or within cilium assembly [PMID 21844891]
- snx10a acts causally upstream of or within left/right axis specification [PMID 21844891]